Organism: Homo sapiens
Source: CORUM
Cell line: HEK293 cells
Purification: coimmunoprecipitation
Reference: PMID 17192406

Subunits (3):
- AR (androgen receptor): Androgen receptor
- PELP1 (proline, glutamate and leucine rich protein 1): Proline-, glutamic acid- and leucine-rich protein 1
- FHL2 (four and a half LIM domains 2): Four and a half LIM domains protein 2

Complex: AR-FHL2-PELP1 complex
PELP1 functions as a molecular adaptor, coupling FHL2 with the AR. PELP1 enhances the FHL2-mediated induction of target genes.
Functions: nucleus; response to testosterone; positive regulation of DNA-templated transcription; cellular response to steroid hormone stimulus
Drugs: Using luciferase reporter gene experiments, it was shown that (the non-FDA approved drug) Metribolone (R1881) increases the activity of the AR-FHL2-PELP1 complex (PMID: 17192406).
